Automatic matches of the figure's words to Homo sapiens gene names (unchecked): ADCY7, ADCY6, ADCY1, ADCY3, ADCY4, ADCY5, ADCY10, ADCY8, ADCY2, ADCY9

Caption: GPCRs activation cycle.
Paper: Receptor-Drug Interaction: Europium Employment for Studying the Biochemical Pathway of G-Protein-Coupled Receptor Activation. Colabufo Nicola Antonio, et al. Met Based Drugs. 2007;2007:12635. PMC2266097, Figure 6
Pathway figure: GPCRs activation cycle
